Ligand: PEN
Type: peptide

Targets:
1. GPR83 [Gpr83] (agonist; pEC50 10.7; mouse; PMID 27117253)
2. GPR83 [Gpr83] (agonist; pEC50 7.0; mouse; PMID 27117253)